Zbtb24 (MGI:MGI:3039618)
Organism: Mus musculus
Type: Gene Ontology causal activity model

Annotated activities:
- Zbtb24 acts causally upstream of or within hematopoietic progenitor cell differentiation [mutant phenotype: PMID 24029230]